Pentose phosphate pathway in Clostridioides difficile (strain 630) (Peptoclostridium difficile)

Class: Carbohydrate degradation

Sub-pathway: D-glyceraldehyde 3-phosphate and beta-D-fructose 6-phosphate from D-ribose 5-phosphate and D-xylulose 5-phosphate (non-oxidative stage)
Step 2 of 3: Transaldolase, gene tal (CD630_23290), UniProt Q185K3, EC 2.2.1.2
  D-sedoheptulose 7-phosphate + D-glyceraldehyde 3-phosphate = D-erythrose 4-phosphate + beta-D-fructose 6-phosphate [RHEA:17053]
  Location: Cytoplasm
  Evidence for the pathway: by sequence model
